Brain development enabled by slc18a2 Drer
GO-CAM causal activity model. Organism: Danio rerio.
Gene products: slc18a2

Activities:
1. activity of slc18a2 [mutant phenotype: PMID 34403568]
   is causally upstream of or within brain development [mutant phenotype: PMID 34403568]

2. activity of slc18a2 [mutant phenotype: PMID 34403568]
   is causally upstream of or within swimming behavior [mutant phenotype: PMID 34403568]

3. activity of slc18a2 [mutant phenotype: PMID 34403568]
   is causally upstream of or within startle response [mutant phenotype: PMID 34403568]